creatininase (EC 3.5.2.10): catalytic mechanism

Creatininase (creatinine amidohydrolase) from Pseudomonas putida catalyses the conversion of creatinine to creatine. It is a member of the urease-related amidohydrolase superfamily. The enzyme enables the bacteria to use creatinine as a source of carbon and nitrogen. The biological molecule is trimer of dimers. The active site of each monomer contains a binuclear metal centre located at the bottom of a cleft. In the native form of the enzyme both metal sites are occupied by Zn2+ ions.
Reference protein: Creatinine amidohydrolase, crnA (P83772) of Pseudomonas putida (Arthrobacter siderocapsulatus)
Reaction: water (CHEBI:15377) + creatinine (CHEBI:16737) => creatine zwitterion (CHEBI:57947)

Catalytic residues:
- Glu34 (Glu34 in PDB 1j2u chain A, CATH 3.40.50.10310): metal ligand
- His120 (His120 in PDB 1j2u chain A, CATH 3.40.50.10310): metal ligand
- Asp45 (Asp45 in PDB 1j2u chain A, CATH 3.40.50.10310): metal ligand
- His36 (His36 in PDB 1j2u chain A, CATH 3.40.50.10310): metal ligand
- Glu183 (Glu183 in PDB 1j2u chain A, CATH 3.40.50.10310): metal ligand
- Glu122 (Glu122 in PDB 1j2u chain A, CATH 3.40.50.10310): electrostatic stabiliser
- His178 (His178 in PDB 1j2u chain A, CATH 3.40.50.10310): proton acceptor, proton donor

Mechanism proposal 1 (rating 3 of 3): A water molecule bridging the two metal ions is likely to form a hydroxide ion which acts as the nucleophile. The hydroxide attacks the carbonyl carbon of the creatinine substrate and is then deprotonated by His 178. The tetrahedral intermediate is stabilised by coordination to the two metal ions. Ring opening occurs simultaneously with the protonation of the amide nitrogen on the intermediate by His 178.
Step 1. The zinc-bound water performs a nucleophilic attack attack on the carbon of the carbonyl bond.
Step 2. His178 deprotonates the hydroxyl group.
Step 3. The oxyanion initiates an elimination which results in the cleavage of the amide bond and the nitrogen accepts a proton from His178.
Chemical components: bimolecular nucleophilic addition, overall product formed, unimolecular elimination by the conjugate base, intermediate collapse, overall reactant used, intermediate formation, proton transfer
References: Crystal Structures of Creatininase Reveal the Substrate Binding Site and Provide an Insight into the Catalytic Mechanism (PMID:15003455); Quantum Mechanics/Molecular Mechanics Simulations Identify the Ring-Opening Mechanism of Creatininase. (PMID:29140090)
